Class: enzyme

Ligands:
1. (S)-RP-6306 (inhibitor, inhibition; pIC50 8.7; human; PMID 35880755)
2. PD166285 (inhibitor, inhibition; pIC50 7.1-8.1; human; PMID 11719452, 22189141)
3. sirusertib (inhibitor, inhibition; pIC50 7.0-7.7; human)

Target: protein kinase, membrane associated tyrosine/threonine 1
Family: WEE family
Genes: human PKMYT1; mouse Pkmyt1; rat Pkmyt1